kctd10 (ZFIN:ZDB-GENE-040426-2843)
GO-CAM causal activity model. Organism: Danio rerio.

Annotated activities:
- kctd10 acts causally upstream of or within pectoral fin development [PMID 24430697]
- kctd10 acts causally upstream of or within endocardium development [PMID 24430697]
- kctd10 acts causally upstream of or within, negative effect (-) DNA-templated transcription initiation [PMID 24430697]
- kctd10 acts causally upstream of or within heart looping [PMID 24430697]
- kctd10 acts causally upstream of or within sprouting angiogenesis [PMID 24705121]
- kctd10 acts causally upstream of or within heart development [PMID 24705121]
- kctd10 acts causally upstream of or within regulation of hyaluronan biosynthetic process [PMID 24430697]
- kctd10 acts causally upstream of or within atrioventricular canal development [PMID 24430697]
- kctd10 has protein binding; input tbx5a [PMID 24430697]
- kctd10 has transcription corepressor activity [PMID 24430697]